Organism: Psychromonas ingrahamii (strain DSM 17664 / CCUG 51855 / 37)

Member: tRNA sulfurtransferase, gene thiI (Ping_2227), UniProt A1SWV3, EC 2.8.1.4
  [ThiI sulfur-carrier protein]-S-sulfanyl-L-cysteine + a uridine in tRNA + 2 reduced [2Fe-2S]-[ferredoxin] + ATP + H(+) = [ThiI sulfur-carrier protein]-L-cysteine + a 4-thiouridine in tRNA + 2 oxidized [2Fe-2S]-[ferredoxin] + AMP + diphosphate [RHEA:24176]
  [ThiS sulfur-carrier protein]-C-terminal Gly-Gly-AMP + S-sulfanyl-L-cysteinyl-[cysteine desulfurase] + AH2 = [ThiS sulfur-carrier protein]-C-terminal-Gly-aminoethanethioate + L-cysteinyl-[cysteine desulfurase] + A + AMP + 2 H(+) [RHEA:43340]
  Location: Cytoplasm
  Function: Catalyzes the ATP-dependent transfer of a sulfur to tRNA to produce 4-thiouridine in position 8 of tRNAs, which functions as a near-UV photosensor. Also catalyzes the transfer of sulfur to the sulfur carrier protein ThiS, forming ThiS-thiocarboxylate. This is a step in the synthesis of thiazole, in the thiamine biosynthesis pathway. The sulfur is donated as persulfide by IscS.
  Evidence for the pathway: by sequence model

Sub-pathway: 4-methyl-5-(2-phosphoethyl)-thiazole from 5-(2-hydroxyethyl)-4-methylthiazole
Step 1 of 1: Hydroxyethylthiazole kinase, gene thiM (Ping_2373), UniProt A1SX95, EC 2.7.1.50
  5-(2-hydroxyethyl)-4-methylthiazole + ATP = 4-methyl-5-(2-phosphooxyethyl)-thiazole + ADP + H(+) [RHEA:24212]
  Cofactors: Mg(2+)
  Evidence for the pathway: by sequence model

Pathway: thiamine diphosphate biosynthesis (cofactor biosynthesis) in Psychromonas ingrahamii (strain DSM 17664 / CCUG 51855 / 37).
